Type: protein
Organism: Homo sapiens

Targets:
1. [this protein] up-regulates Excitatory_synaptic_transmission (phenotype) (indirect). PMID 30825796
2. [this protein] up-regulates the quantity of calcium(2+) (small molecule) by relocalization. PMID 29953871

Regulator: GRIA3
Identifier: P42263
Protein name: Glutamate receptor 3